Organism: Homo sapiens
Source: CollecTRI2
Regulator class: candidate transcription cofactor
Content: signed links from curated resources and from text mining of abstracts (ExTRI2); counts in brackets are statements of an increase or a decrease

Activated targets (13):
- AKT1 (AKT serine/threonine kinase 1): ExTRI2; PMID 31317026
- BCL2 (BCL2 apoptosis regulator): ExTRI2 (2 up, 0 down); PMID 31317026
- ITPR3 (inositol 1,4,5-trisphosphate receptor type 3): ExTRI2; PMID 37181748
- LEP (leptin): ExTRI2; PMID 29660031
- LEPR (leptin receptor): ExTRI2; PMID 29660031
- MAPK1 (mitogen-activated protein kinase 1): ExTRI2; PMID 28901379
- MMP7 (matrix metallopeptidase 7): ExTRI2; PMID 31317026
- MMP9 (matrix metallopeptidase 9): ExTRI2; PMID 28901379
- MTOR (mechanistic target of rapamycin kinase): ExTRI2 (4 up, 0 down); PMID 22197309
- MYC (MYC proto-oncogene, bHLH transcription factor): ExTRI2 (2 up, 0 down); PMID 37486991, 24508260
- PAX3 (paired box 3): ExTRI2; PMID 17098221
- POU2F3 (POU class 2 homeobox 3): ExTRI2; PMID 37181748
- SIX1 (SIX homeobox 1): ExTRI2; PMID 37181748

Repressed targets (6):
- CASP3 (caspase 3): ExTRI2; PMID 31317026
- CD274 (CD274 molecule): ExTRI2; PMID 33449106
- COL11A2 (collagen type XI alpha 2 chain): ExTRI2; PMID 31317026
- GCG (glucagon): ExTRI2 (1 up, 1 down); PMID 33407418
- IFNB1 (interferon beta 1): ExTRI2; PMID 33449106
- PTEN (phosphatase and tensin homolog): ExTRI2 (0 up, 2 down); PMID 29340020

Targets with no sign in the literature, given a positive sign by the database's default rules (4):
- SOCS3 (suppressor of cytokine signaling 3): ExTRI2; PMID 34044846
- POU4F2 (POU class 4 homeobox 2): ExTRI2; PMID 24799426
- CCND1 (cyclin D1): ExTRI2; PMID 24508260, 28901379
- CCNA2 (cyclin A2): ExTRI2; PMID 24508260

Regulator: EYA2 (EYA transcriptional coactivator and phosphatase 2)
